Relations of Homo sapiens SLC37A4 in Comparative Toxicogenomics Database, through Pathway Commons
Pathway Commons computed the links between genes from records about chemicals. Many just mean that two genes share a chemical or a treatment in the cited papers.

SLC37A4 is affected by 17beta-estradiol [PMID 20106945, 20660070]; 5-aza-2'-deoxycytidine [PMID 21095227]; Arsenic Trioxide [PMID 33634982]; CGP 52608 [PMID 28238834]; Copper [PMID 20971185]; Enterolactone [PMID 19167446]; N(alpha)-methyl-L-tryptophan [PMID 31054353]; O-methyleugenol [PMID 32234424]; Rosiglitazone [PMID 25572481]; acrolein [PMID 32699268]; acrylamide [PMID 28959563, 32763439]; aflatoxin B1 [PMID 19770486, 20106945, 22100608]; all-trans-retinoic acid [PMID 33167477]; alpha-pinene [PMID 32699268]; aristolochic acid A [PMID 33212167]; arsenite(3-) [PMID 23974009]; benzo[a]pyrene [PMID 19770486, 20106945, 27901495, 32234424]; bisphenol A [PMID 30903817, 32145629]; cadmium atom [PMID 35301059]; carbamazepine [PMID 25979313]; cisplatin [PMID 27392435]; cobalt dichloride [PMID 19320972]; copper(II) sulfate [PMID 19549813]; coumestrol [PMID 19167446]; curcumin [PMID 16777101].
SLC37A4 is affected by cyclosporin A [PMID 19770486, 20106945, 24907557]; dexamethasone [PMID 27300767]; ivermectin [PMID 32959892]; methylmercury chloride [PMID 28001369]; ozone [PMID 32699268]; paracetamol [PMID 29067470]; perfluorononanoic acid [PMID 32588087]; progesterone [PMID 20660070]; temozolomide [PMID 31758290]; tert-butyl hydroperoxide [PMID 15336504]; urethane [PMID 28818685]; valproic acid [PMID 15901671, 23179753, 24489787, 29154799]; volatile organic compound [PMID 32699268]; zoledronic acid [PMID 24714768].
SLC37A4 is in a complex with RORA.